NDN (necdin homolog (mouse))
Signalling relations curated in SPIKE. Organism: Homo sapiens.

Interacts with: AUP1 (IP) [PMID 17353931]; TMEM33 (Y2H) [PMID 17145710, 17353931]; DHCR7 (Y2H) [PMID 17145710, 17353931]; GOLGA4 (Y2H) [PMID 17145710]; RPS11 (IP) [PMID 17353931]; TP53 (IP) [PMID 16713569]; ARSL (IP) [PMID 16169070]; SEC61A1 (Y2H) [PMID 17145710, 17353931]; SRPRB (Y2H) [PMID 17145710, 17353931]; CERS2 (Y2H) [PMID 17145710, 17353931]